# putP

Organism: Escherichia coli K-12 MG1655
Source: RegulonDB 14.5
Location: 1079305-1080813, forward strand
Promoter sequences: the transcription start is the capital letter

Genes in order:
1. putP (b1015): proline:Na+ symporter

Transcription units:
- putP, from promoter putPp1 (sigma70), start -137 from putP, sequence gagtgcaacctgatgaaaaatagtgtcgctgagcactaaaatttaatgtaaatggtgtgtTaaatcgattgtgaataacca; repressed by PutA; ends at a mapped terminator. Weak evidence, PMID 3302614, 3325781.
- putP, from promoter putPp2, start -126 from putP, sequence gatgaaaaatagtgtcgctgagcactaaaatttaatgtaaatggtgtgttaaatcgattgTgaataaccagcgcttccggc; ends at a mapped terminator. Unrated evidence, PMID 3302614, 3325781.
- putP, from promoter putPp3, start -120 from putP, sequence aaatagtgtcgctgagcactaaaatttaatgtaaatggtgtgttaaatcgattgtgaataAccagcgcttccggcaggata; ends at a mapped terminator. Weak evidence, PMID 3302614, 3325781.
- putP, from promoter putPp4 (sigma70), start -95 from putP, sequence ttaatgtaaatggtgtgttaaatcgattgtgaataaccagcgcttccggcaggatacggtCgccctggtaaaacataaact; repressed by CRP-cyclic-AMP; ends at a mapped terminator. Weak evidence, PMID 3302614, 3325781.
- putP, from promoter putPp5, start -14 from putP, sequence ctgttaccccgttccggtggcagatataacggcaagtttcgacattgccgataataatttTttggagactttagatggcta; ends at a mapped terminator. Weak evidence, PMID 3302614, 3325781.
